# type2 ig like cytokine
Organism: Homo sapiens
Source: Almen2009, functional category of intercellular communication
Parent category: receptor

Members (8):
- IFNAR1, IFNAR2, IFNGR1, IFNLR1, IL10RA, IL20RA, IL20RB, IL22RA1